Operon: esrE
Species: Escherichia coli K-12 MG1655
Database: RegulonDB 14.5
Location: 4019978-4020229, forward strand
Promoter sequences: the transcription start is the capital letter

Genes in order:
1. esrE (b4707): small RNA EsrE

Transcription units:
- esrE, from promoter esrEp (sigma70), start 0 from esrE, sequence cagggcgatattcaggtggtgcaaaacttcgttgcgctggcagatctggcagagttcgacCctgcggaactgctggcccct; activated by [2Fe-2S] cluster. Weak evidence, PMID 22575655.
